Organism: Escherichia coli O17:K52:H18 (strain UMN026 / ExPEC)

Member: Fatty acid oxidation complex subunit alpha, gene fadB (ECUMN_4370), UniProt B7NFE7, EC 4.2.1.17, 5.1.2.3, 5.3.3.8, 1.1.1.35
  a (3S)-3-hydroxyacyl-CoA + NAD(+) = a 3-oxoacyl-CoA + NADH + H(+) [RHEA:22432]
  a (3S)-3-hydroxyacyl-CoA = a (2E)-enoyl-CoA + H2O [RHEA:16105]
  a 4-saturated-(3S)-3-hydroxyacyl-CoA = a (3E)-enoyl-CoA + H2O [RHEA:20724]
  (3S)-3-hydroxybutanoyl-CoA = (3R)-3-hydroxybutanoyl-CoA [RHEA:21760]
  a (3Z)-enoyl-CoA = a 4-saturated (2E)-enoyl-CoA [RHEA:45900]
  a (3E)-enoyl-CoA = a 4-saturated (2E)-enoyl-CoA [RHEA:45228]
  Evidence for the pathway: by sequence model
Member: 3-ketoacyl-CoA thiolase, gene fadI (ECUMN_2681), UniProt B7N5V3, EC 2.3.1.16
  an acyl-CoA + acetyl-CoA = a 3-oxoacyl-CoA + CoA [RHEA:21564]
  Location: Cytoplasm
  Evidence for the pathway: by sequence model
Member: Fatty acid oxidation complex subunit alpha, gene fadJ (ECUMN_2680), UniProt B7N5V2, EC 4.2.1.17, 5.1.2.3, 1.1.1.35
  a (3S)-3-hydroxyacyl-CoA = a (2E)-enoyl-CoA + H2O [RHEA:16105]
  a 4-saturated-(3S)-3-hydroxyacyl-CoA = a (3E)-enoyl-CoA + H2O [RHEA:20724]
  a (3S)-3-hydroxyacyl-CoA + NAD(+) = a 3-oxoacyl-CoA + NADH + H(+) [RHEA:22432]
  (3S)-3-hydroxybutanoyl-CoA = (3R)-3-hydroxybutanoyl-CoA [RHEA:21760]
  Location: Cytoplasm
  Evidence for the pathway: by sequence model

Pathway: fatty acid beta-oxidation (lipid metabolism) in Escherichia coli O17:K52:H18 (strain UMN026 / ExPEC).
